Reaction catalysed:
- crocetin + UDP-alpha-D-glucose = beta-D-glucosyl crocetin + UDP
- beta-D-glucosyl crocetin + UDP-alpha-D-glucose = bis(beta-D-glucosyl) crocetin + UDP
- beta-D-gentiobiosyl crocetin + UDP-alpha-D-glucose = beta-D-gentiobiosyl beta-D-glucosyl crocetin + UDP
Rhea reactions: crocetin + UDP-alpha-D-glucose = beta-D-glucosyl crocetin + UDP (RHEA:31463); beta-D-glucosyl crocetin + UDP-alpha-D-glucose = bis(beta-D-glucosyl) crocetin + UDP (RHEA:31467); beta-D-gentiobiosyl crocetin + UDP-alpha-D-glucose = beta-D-gentiobiosyl beta-D-glucosyl crocetin + UDP (RHEA:31471)

Swiss-Prot proteins (3 in 2 organisms):
- Crocus sativus (Saffron crocus): GLT2 (Q6X1C0), GLT3 (Q6WFW1)
- Gardenia jasminoides (Cape jasmine) (Gardenia augusta): UGT75L6 (F8WKW0)

This is EC 2.4.1.271, crocetin glucosyltransferase.
Other names: crocetin GTase; UGT75L6
Class: Transferases (EC 2.-.-.-) > Glycosyltransferases (EC 2.4.-.-) > Hexosyltransferases (EC 2.4.1.-)
Comments:
- In the plants Crocus sativus and Gardenia jasminoides this enzyme esterifies a free carboxyl group of crocetin and some crocetin glycosyl esters.
- The enzyme from Gardenia can also form glucosyl esters with 4-coumarate, caffeate and ferulate.
